50S ribosomal protein L10 (rplJ, b3985, UniProt P0A7J3)

Organism: Escherichia coli K-12 MG1655
General function: translation
Specific function: Forms part of the ribosomal stalk, playing a central role in the interaction of the ribosome with GTP-bound translation factors.Protein L10 is also a translational repressor protein. It controls the translation of the rplJL-rpoBC operon by binding to its mRNA.

Gene Ontology
Function: cytosolic large ribosomal subunit; large ribosomal subunit rRNA binding; regulation of translation; ribosome biogenesis; structural constituent of ribosome; translation